Taurine biosynthesis in Rattus norvegicus (Rat)

Class: Organosulfur biosynthesis

Sub-pathway: hypotaurine from L-cysteine
Step 1 of 2: Cysteine dioxygenase type 1, gene Cdo1, UniProt P21816, EC 1.13.11.20
  L-cysteine + O2 => 3-sulfino-L-alanine + H(+) [RHEA:20441] PMID:9824269
  Cofactors: Fe cation, Ni(2+), Zn(2+)
  Evidence for the pathway: experimental (PMID:9824269)
Step 2 of 2: Cysteine sulfinic acid decarboxylase, gene Csad, UniProt Q64611, EC 4.1.1.29, 4.1.1.11
  L-aspartate + H(+) = beta-alanine + CO2 [RHEA:19497]
  3-sulfino-L-alanine + H(+) = hypotaurine + CO2 [RHEA:16877]
  L-cysteate + H(+) = taurine + CO2 [RHEA:25221]
  Cofactors: pyridoxal 5'-phosphate
